APEX2: innate immunity interactions
Curated in InnateDB. Organism: Homo sapiens.

APP interacts with APEX2 (physical association). protein array, PMID 21832049